Module: Leucine degradation, leucine => acetoacetate + acetyl-CoA
KEGG module M00036
Class: Pathway modules > Amino acid metabolism > Branched-chain amino acid metabolism

## Reaction steps
1. L-Leucine => 4-Methyl-2-oxopentanoate. L-Leucine + 2-Oxoglutarate <=> 4-Methyl-2-oxopentanoate + L-Glutamate (R01090, EC 2.6.1.42, 2.6.1.6, 2.6.1.67); catalysed by branched-chain amino acid aminotransferase (ilvE, K00826). Genes: human BCAT1, BCAT2; budding yeast BAT1, BAT2; Arabidopsis BCAT-1, BCAT-2, BCAT7, AT1G50110, BCAT3, ATBCAT-5; E. coli ilvE.
2. 4-Methyl-2-oxopentanoate + Enzyme N6-(lipoyl)lysine => [Dihydrolipoyllysine-residue (2-methylpropanoyl)transferase] S-(3-methylbutanoyl)dihydrolipoyllysine. 4-Methyl-2-oxopentanoate + Thiamin diphosphate <=> 3-Methyl-1-hydroxybutyl-ThPP + CO2 (R07601, EC 1.2.4.4); then 3-Methyl-1-hydroxybutyl-ThPP + Enzyme N6-(lipoyl)lysine <=> [Dihydrolipoyllysine-residue (2-methylpropanoyl)transferase] S-(3-methylbutanoyl)dihydrolipoyllysine + Thiamin diphosphate (R07602, EC 1.2.4.4); catalysed by 2-oxoisovalerate dehydrogenase E1 component subunit alpha (BCKDHA, bkdA1, K00166), 2-oxoisovalerate dehydrogenase E1 component subunit beta (BCKDHB, bkdA2, K00167), 2-oxoisovalerate dehydrogenase E1 component (bkdA, K11381). Genes: human BCKDHA, BCKDHB; Arabidopsis AT1G21400, AT5G09300, AT5G34780, BCDH_BETA1, DIN4.
3. [Dihydrolipoyllysine-residue (2-methylpropanoyl)transferase] S-(3-methylbutanoyl)dihydrolipoyllysine => 3-Methylbutanoyl-CoA + Enzyme N6-(dihydrolipoyl)lysine. 3-Methylbutanoyl-CoA + Enzyme N6-(dihydrolipoyl)lysine <=> CoA + [Dihydrolipoyllysine-residue (2-methylpropanoyl)transferase] S-(3-methylbutanoyl)dihydrolipoyllysine (R04097, EC 2.3.1.168); catalysed by 2-oxoisovalerate dehydrogenase E2 component (dihydrolipoyl transacylase) (DBT, bkdB, K09699). Genes: human DBT; Arabidopsis BCE2.
4. Enzyme N6-(dihydrolipoyl)lysine => Enzyme N6-(lipoyl)lysine. Enzyme N6-(dihydrolipoyl)lysine + NAD+ <=> Enzyme N6-(lipoyl)lysine + NADH + H+ (R07618, EC 1.8.1.4); catalysed by dihydrolipoyl dehydrogenase (DLD, lpd, K00382). Genes: human DLD; budding yeast LPD1; Arabidopsis mtLPD1, LPD1, mtLPD2, AT4G16155; E. coli lpd.
5. From the product of step 3: 3-Methylbutanoyl-CoA => 3-Methylcrotonyl-CoA. 3-Methylbutanoyl-CoA + FAD <=> 3-Methylcrotonyl-CoA + FADH2 (R04095, EC 1.3.8.4, 1.3.8.7); catalysed by acyl-CoA dehydrogenase (ACADM, acd, K00249), isovaleryl-CoA dehydrogenase (IVD, ivd, K00253). Genes: human ACADM, IVD; Arabidopsis IBR3, IVD.
6. 3-Methylcrotonyl-CoA => 3-Methylglutaconyl-CoA. ATP + 3-Methylcrotonyl-CoA + HCO3- <=> ADP + Orthophosphate + 3-Methylglutaconyl-CoA (R04138, EC 6.4.1.4); catalysed by 3-methylcrotonyl-CoA carboxylase alpha subunit (MCCC1, accA1, K01968), 3-methylcrotonyl-CoA carboxylase beta subunit (MCCC2, accD1, K01969). Genes: human MCCC1, MCCC2; Arabidopsis MCCA, MCCB.
7. 3-Methylglutaconyl-CoA => (S)-3-Hydroxy-3-methylglutaryl-CoA. (S)-3-Hydroxy-3-methylglutaryl-CoA <=> 3-Methylglutaconyl-CoA + H2O (R02085, EC 4.2.1.18); catalysed by methylglutaconyl-CoA hydratase (AUH, K05607), methylglutaconyl-CoA hydratase (liuC, K13766). Genes: human AUH; Arabidopsis AT4G16800.
8. (S)-3-Hydroxy-3-methylglutaryl-CoA => Acetoacetate. (S)-3-Hydroxy-3-methylglutaryl-CoA <=> Acetyl-CoA + Acetoacetate (R01360, EC 4.1.3.4); catalysed by hydroxymethylglutaryl-CoA lyase (HMGCL, hmgL, K01640). Genes: human HMGCL, HMGCLL1; Arabidopsis AT2G26800.

## Required orthologs, block by block
1. branched-chain amino acid aminotransferase (ilvE, K00826)
2. complex of [[complex of 2-oxoisovalerate dehydrogenase E1 component subunit alpha (BCKDHA, bkdA1, K00166) + 2-oxoisovalerate dehydrogenase E1 component subunit beta (BCKDHB, bkdA2, K00167)] or 2-oxoisovalerate dehydrogenase E1 component (bkdA, K11381)] + 2-oxoisovalerate dehydrogenase E2 component (dihydrolipoyl transacylase) (DBT, bkdB, K09699) + dihydrolipoyl dehydrogenase (DLD, lpd, K00382)
3. isovaleryl-CoA dehydrogenase (IVD, ivd, K00253) or acyl-CoA dehydrogenase (ACADM, acd, K00249)
4. complex of 3-methylcrotonyl-CoA carboxylase alpha subunit (MCCC1, accA1, K01968) + 3-methylcrotonyl-CoA carboxylase beta subunit (MCCC2, accD1, K01969)
5. methylglutaconyl-CoA hydratase (AUH, K05607) or methylglutaconyl-CoA hydratase (liuC, K13766)
6. hydroxymethylglutaryl-CoA lyase (HMGCL, hmgL, K01640)

## Logical definition
K00826 ((K00166+K00167,K11381)+K09699+K00382) (K00253,K00249) (K01968+K01969) (K05607,K13766) K01640

## Organisms with the complete set
* 2055 genomes: Bacteria 1093, Animals 672, Plants 162, Fungi 114, Protists 9, Other 5
* Including Homo sapiens (human), Mus musculus (house mouse), Drosophila melanogaster (fruit fly), Caenorhabditis elegans (nematode), Arabidopsis thaliana (thale cress)

## Pathways
* Valine, leucine and isoleucine degradation (map00280)
* Metabolic pathways (map01100)
